Thiamine Metabolism in an organism that the file does not name
Subsystem of OptFlux repository model iCce806, a genome-scale metabolic model of an organism that the file does not name. It holds 7 reactions and 6 genes.

- 5 amino 1 5 phospho D ribosylimidazole + H2O → 4 Amino 5 hydroxymethyl 2 methylpyrimidine + Glycolaldehyde + 0.5 O2 + Phosphate in the cytosol. 4 amino 5 hydroxymethyl 2 methylpyrimidine synthetase, encoded by cce_3025.
- 4 Amino 5 hydroxymethyl 2 methylpyrimidine + ATP → 4 Amino 2 methyl 5 phosphomethylpyrimidine + ADP + H+ in the cytosol. hydroxymethylpyrimidine kinase ATP (EC 2.7.1.49), encoded by cce_3091.
- 4 Amino 2 methyl 5 phosphomethylpyrimidine + ATP → 2 Methyl 4 amino 5 hydroxymethylpyrimidine diphosphate + ADP in the cytosol. phosphomethylpyrimidine_kinase (EC 2.7.4.7), encoded by cce_3091.
- 2 Methyl 4 amino 5 hydroxymethylpyrimidine diphosphate + 4 Methyl 5 2 phosphoethyl thiazole + H+ → Diphosphate + Thiamin monophosphate in the cytosol. thiamine phosphate diphosphorylase (EC 2.5.1.3), encoded by cce_4686.
- ATP + Thiamin monophosphate → ADP + Thiamine diphosphate in the cytosol. thiamine phosphate kinase (EC 2.7.4.16), encoded by cce_0123.
- H2O + Thiamine diphosphate → H+ + Phosphate + Thiamin monophosphate in the cytosol. Thiamine diphosphate phosphohydrolase (EC 3.6.1.15), encoded by cce_1776.
- ATP + L Cysteine + 1 deoxy D xylulose 5 phosphate + L Tyrosine → 4 Hydroxy benzyl alcohol + 4 Methyl 5 2 phosphoethyl thiazole + L Alanine + AMP + CO2 + H2O + H+ + Diphosphate in the cytosol. thiazole phosphate synthesis, encoded by cce_0307.